Regulog: NtrC - Desulfuromonadales
Species: Desulfuromonadales
Database: RegPrecise 3
Biological process: Nitrogen assimilation
Effector: Phosphorylated NtrB, signal histidine kinase
Regulator family: Fis
Regulator type: Transcription factor
Regulation mode: activator (repressor)
Genomes: Geobacter uraniumreducens Rf4 (7 genes); Geobacter sulfurreducens PCA (10 genes); Geobacter metallireducens GS-15 (10 genes); Desulfuromonas acetoxidans DSM 684 (8 genes); Geobacter sp. FRC-32 (10 genes); Pelobacter carbinolicus str. DSM 2380 (5 genes); Pelobacter propionicus DSM 2379 (11 genes); Geobacter lovleyi SZ (4 genes); Geobacter sp. M21 (7 genes)
Most common sites: TGCCCAATAATTGGGCA, TGCCCATCCATTGGGCA, TGCTCAATTTATAAGCT, TGCCCAAAAAATAGGCA, TGCTTAATATTTAAGCT, TGCCTATTTATGGTGCA

Regulated gene orthologs, most conserved first:
- glnB (Nitrogen regulatory protein P-II): 9 of 9 genomes (Gura_2229, GSU1836, Gmet_1351, Dace_1046, Geob_2994, Pcar_1500, Ppro_1680, Glov_1879, GM21_1183)
- glnA (Glutamine synthetase type I (EC 6.3.1.2)): 9 of 9 genomes (Gura_2228, GSU1835, Gmet_1352, Dace_1045, Geob_2993, Pcar_1501, Ppro_1681, Glov_1880, GM21_1184)
- gdhA (NADP-specific glutamate dehydrogenase (EC 1.4.1.4)): 8 of 9 genomes (Gura_2800, GSU1305, Gmet_1186, Dace_2426, Geob_2399, Ppro_3497, Glov_0573, GM21_0175)
- nifR (Predicted oxidoreductase, FAD binding): 7 of 9 genomes (Gura_0914, GSU1005, Gmet_2561, Dace_0518, Geob_1718, Ppro_3077, GM21_1403)
- ntrB (Nitrogen regulation protein NR(II) (EC 2.7.3.-)): 7 of 9 genomes (Gura_0915, GSU1004, Gmet_2562, Dace_0519, Geob_1719, Ppro_3078, GM21_1404)
- ntrC (Nitrogen regulation protein NR(I), Fis family): 7 of 9 genomes (Gura_0916, GSU1003, Gmet_2563, Dace_0520, Geob_1720, Ppro_3079, GM21_1405)
- nifEN (Nitrogenase FeMo-cofactor scaffold and assembly protein): 6 of 9 genomes (Gura_1201, GSU2806, Gmet_0669, Dace_0726, Geob_2581, Ppro_3491)
- Gmet_0693 (Conserved hypothetical protein): 6 of 9 genomes (GSU0938, Gmet_0693, Geob_1817, Ppro_0484, Glov_3332, GM21_3137)
- amtB (Ammonium transporter): 6 of 9 genomes (GSU0940, Gmet_0695, Dace_1145, Geob_1819, Pcar_2589, Ppro_0487)
- glnK1 (Nitrogen regulatory protein P-II): 4 of 9 genomes (GSU0939, Gmet_0694, Geob_1818, Ppro_0485)
- amtB2 (Ammonium transporter): 2 of 9 genomes (Pcar_1022, Ppro_0486)
- glnK2 (Nitrogen regulatory protein P-II): 1 of 9 genomes (Pcar_1021)
